MPH2 (SGD:S000002406)
Organism: Saccharomyces cerevisiae S288C
Type: Gene Ontology causal activity model

Annotated activities:
- MPH2 has maltose transmembrane transporter activity [direct assay: PMID 12210897]
- MPH2 acts in carbohydrate transport [direct assay: PMID 12210897]
- MPH2 acts in transmembrane transport [direct assay: PMID 12210897]
Other statements:
- MPH2 (located in cell periphery) [high throughput direct assay: PMID 26928762]